Organism: Corynebacterium glutamicum ATCC 13032
Source: Abasy Atlas

Activated targets (5):
- pgi (cg1780), glucose-6-phosphate isomerase: weak evidence
- cg2614, TetR family regulatory protein: weak evidence
- cg2800, phosphoglucomutase: weak evidence
- sdhC (cg0445), succinate dehydrogenase Cd: weak evidence
- sugR (cg2115), transcriptional regulators of sugar metabolism, DeoR family: weak evidence

Repressed targets (7):
- cg2120, sugar specific PTS system, fructose/mannitol-specific transport protein: strong evidence
- cg3227, L-lactate dehydrogenase: strong evidence
- fruR (cg2118), sugar metabolism transcriptional regulator: strong evidence
- ptsS (cg2925), enzyme II sucrose protein: weak evidence
- ldh (cg3219), L-lactate dehydrogenase: strong evidence
- cg3226, major facilitator superfamily permease: strong evidence
- pfkB (cg2119), 1-phosphofructokinase: strong evidence

Regulon: lldR regulon
Regulator gene: cg3224
